Transcription factor: ASCL1 (achaete-scute family bHLH transcription factor 1)
Organism: Homo sapiens
Source: CollecTRI
Content: signed transcription factor to target gene interactions collected from curated and text-mined resources

Activated targets (28):
- GAD1 (glutamate decarboxylase 1): Pavlidis2021; PMID 24682237
- RET (ret proto-oncogene): Pavlidis2021; PMID 16127999
- SCRT1 (scratch family transcriptional repressor 1): ExTRI, GEREDB; PMID 11687288
- DLX5 (distal-less homeobox 5): Pavlidis2021; PMID 24682237
- PDGFRA (platelet derived growth factor receptor alpha): ExTRI, GEREDB; PMID 17442807
- AXIN2 (axin 2): Pavlidis2021; PMID 23707066
- JAG2 (jagged canonical Notch ligand 2): Pavlidis2021; PMID 19191219
- DLL4 (delta like canonical Notch ligand 4): Pavlidis2021; PMID 19191219, 24257627
- HES5 (hes family bHLH transcription factor 5): ExTRI, GEREDB, Pavlidis2021; PMID 10804175, 19191219, 22714260
- DLL3 (delta like canonical Notch ligand 3): ExTRI, Pavlidis2021; PMID 19191219, 19389376
- BTG2 (BTG anti-proliferation factor 2): Pavlidis2021; PMID 19191219
- MMP7 (matrix metallopeptidase 7): Pavlidis2021; PMID 23300791
- PHOX2A (paired like homeobox 2A): ExTRI, GEREDB, Pavlidis2021; PMID 9435281, 9435282
- DLL1 (delta like canonical Notch ligand 1): Pavlidis2021; PMID 17141158, 19191219, 25267614
- BCL2 (BCL2 apoptosis regulator): Pavlidis2021; PMID 25267614
- EFNA5 (ephrin A5): Pavlidis2021; PMID 28614915
- INSM1 (INSM transcriptional repressor 1): GEREDB, Pavlidis2021; PMID 19542360
- HES6 (hes family bHLH transcription factor 6): Pavlidis2021; PMID 19191219
- BUB1 (BUB1 mitotic checkpoint serine/threonine kinase): ExTRI, NTNU curated; PMID 15060276
- TUBB3 (tubulin beta 3 class III): ExTRI, GEREDB; PMID 11687288, 19399893
- RND3 (Rho family GTPase 3): Pavlidis2021; PMID 21435554
- HES1 (hes family bHLH transcription factor 1): Pavlidis2021; PMID 19191219
- GNRHR (gonadotropin releasing hormone receptor): ExTRI, Pavlidis2021; PMID 18760324
- MGMT (O-6-methylguanine-DNA methyltransferase): Pavlidis2021; PMID 23300791
- TGFB1 (transforming growth factor beta 1): ExTRI, NTNU curated; PMID 22488473
- CKM (creatine kinase, M-type): GEREDB; PMID 1314394
- PROK2 (prokineticin 2): GEREDB; PMID 17259180
- CPAP (centrosome assembly and centriole elongation protein): Pavlidis2021; PMID 25753651

Repressed targets (7):
- TH (tyrosine hydroxylase): GEREDB; PMID 16469766
- PCSK6 (proprotein convertase subtilisin/kexin type 6): DoRothEA-A, GEREDB, GOA, HTRI, Pavlidis2021, TRRUST; PMID 11736660
- IGF2 (insulin like growth factor 2): TRRUST; PMID 20842449
- HMOX1 (heme oxygenase 1): ExTRI, NTNU curated; PMID 11171979, 12073088, 16705163, 21840992
- DKK1 (dickkopf Wnt signaling pathway inhibitor 1): Pavlidis2021, SIGNOR, TRRUST; PMID 19744316, 23707066
- NPY (neuropeptide Y): GEREDB; PMID 16469766
- TPH1 (tryptophan hydroxylase 1): ExTRI, TRRUST; PMID 15870121, 19744316

Targets with no sign in the literature, counted as activated by default (37):
- ACHE (acetylcholinesterase (Yt blood group)): ExTRI; PMID 23889332
- ACTA2 (actin alpha 2, smooth muscle): ExTRI; PMID 22488473
- ACTG2 (actin gamma 2, smooth muscle): ExTRI; PMID 22488473
- ASCL1 (achaete-scute family bHLH transcription factor 1): ExTRI; PMID 11054669, 11756408, 15390277, 16766700, 21441980, 22488473
- AVPR2 (arginine vasopressin receptor 2): ExTRI; PMID 22449227
- CCND2 (cyclin D2): ExTRI, NTNU curated; PMID 19208763
- CGA (glycoprotein hormones, alpha polypeptide): ExTRI; PMID 22449227
- CHGA (chromogranin A): GEREDB, NTNU curated; PMID 17090547, 22449227
- CHRNA3 (cholinergic receptor nicotinic alpha 3 subunit): ExTRI, TRRUST; PMID 20124469
- CHRNA5 (cholinergic receptor nicotinic alpha 5 subunit): TRRUST; PMID 20124469
- CHRNB4 (cholinergic receptor nicotinic beta 4 subunit): TRRUST; PMID 20124469
- CLN3 (CLN3 lysosomal/endosomal transmembrane protein, battenin): ExTRI; PMID 19841732
- DBH (dopamine beta-hydroxylase): GEREDB; PMID 19542360
- EHD1 (EH domain containing 1): ExTRI; PMID 10409653
- EZH2 (enhancer of zeste 2 polycomb repressive complex 2 subunit): ExTRI; PMID 18421308
- GADD45A (growth arrest and DNA damage inducible alpha): ExTRI; PMID 20382226
- GRIA1 (glutamate ionotropic receptor AMPA type subunit 1): ExTRI; PMID 22302822
- HBE1 (hemoglobin subunit epsilon 1): ExTRI; PMID 22140534
- HNMT (histamine N-methyltransferase): ExTRI; PMID 16882982
- HOXA9 (homeobox A9): ExTRI; PMID 17981149
- hsa-miR-375-3p: ExTRI; PMID 22172490
- KDM6B (lysine demethylase 6B): ExTRI; PMID 20506217
- LARGE1 (LARGE xylosyl- and glucuronyltransferase 1): ExTRI; PMID 21536733
- LIN28A (lin-28 RNA binding posttranscriptional regulator A): GEREDB; PMID 20935637
- ME3 (malic enzyme 3): ExTRI; PMID 20506217
- NES (nestin): ExTRI; PMID 9876174
- NEUROG1 (neurogenin 1): GEREDB; PMID 15930101
- NGF (nerve growth factor): ExTRI; PMID 10336252
- NUMBL (NUMB like endocytic adaptor protein): ExTRI; PMID 22701667
- PKM (pyruvate kinase M1/2): ExTRI; PMID 17259180
- PNP (purine nucleoside phosphorylase): ExTRI, NTNU curated; PMID 15390277
- PTF1A (pancreas associated transcription factor 1a): GEREDB; PMID 16715081
- PTPN6 (protein tyrosine phosphatase non-receptor type 6): ExTRI; PMID 22488473
- SCG3 (secretogranin III): ExTRI; PMID 23889332
- TIMP1 (TIMP metallopeptidase inhibitor 1): ExTRI; PMID 22488473
- TXN (thioredoxin): ExTRI; PMID 16882982
- WNT1 (Wnt family member 1): ExTRI; PMID 9790495
